MNXR166936: N-alkylglycine oxidase

Reaction: glyoxylate (MNXM69) + an alkylamine (MNXM730112) + H2O2 (MNXM732620) = an N-alkylglycine (MNXM728580) + O2 (MNXM735438) + H2O (WATER)
Not balanced or not checked.
EC numbers: 1.5.3.20 (N-alkylglycine oxidase)

The same reaction in each source database:
- Rhea 33911: an N-alkylglycine + O2 + H2O = an alkylamine + glyoxylate + H2O2
